AP 21967
Homo sapiens, Comparative Toxicogenomics Database, MeSH C539629

Interactions in context:
- [AP 21967 results in increased activity of [IGF1R protein mutant form binds to INSR protein mutant form]] which results in increased expression of EGR3 mRNA (PMID 29330302)
- [AP 21967 results in increased activity of [IGF1R protein mutant form binds to INSR protein mutant form]] which results in increased expression of FHL2 mRNA (PMID 29330302)
- [AP 21967 results in increased activity of [IGF1R protein mutant form binds to INSR protein mutant form]] which results in increased expression of HK2 mRNA (PMID 29330302)
- [AP 21967 results in increased activity of [IGF1R protein mutant form binds to INSR protein mutant form]] which results in increased expression of ITGA6 mRNA (PMID 29330302)
- [AP 21967 results in increased activity of [IGF1R protein mutant form binds to INSR protein mutant form]] which results in increased expression of PCK2 mRNA (PMID 29330302)

Effects on cell and tissue processes:
- [AP 21967 results in increased activity of [IGF1R protein mutant form binds to INSR protein mutant form]] which results in increased activation of protein kinase B activity, in MCF-7 Cells (PMID 29330302)
- [AP 21967 results in increased activity of [IGF1R protein mutant form binds to INSR protein mutant form]] which results in increased positive regulation of cell population proliferation, in MCF-7 Cells (PMID 29330302)
- [AP 21967 results in increased activity of [IGF1R protein mutant form binds to INSR protein mutant form]] which results in increased positive regulation of glucose import, in MCF-7 Cells (PMID 29330302)
